Canto-Encalada2022-FBA of simultaneous degradation of ammonia and pollutants (BioModels BIOMD0000001061): Benzoxazinoid biosynthesis
Organism: Nitrosomonas europaea
1 reaction and 2 genes.
The model assigns no subsystems; reactions are grouped by the KEGG pathway of their KEGG reaction, so a group may be only a fragment of its pathway.

1. Tryptophan synthase (indoleglycerol phosphate) (TRPS3), EC 4.1.2.8, 4.2.1.20
   C'-(3-Indolyl)-glycerol 3-phosphate => Glyceraldehyde 3-phosphate + Indole  (cytosol)
   Genes: ALW85_RS03620 and ALW85_RS03625
   Rhea 14081, 14082; KEGG R02340; MetaNetX MNXR99889